EC 2.1.2.7: D-alanine 2-hydroxymethyltransferase

Reaction catalysed:
- (6R)-5,10-methylene-5,6,7,8-tetrahydrofolate + D-alanine + H2O = 2-methylserine + (6S)-5,6,7,8-tetrahydrofolate
Other names: 2-methylserine hydroxymethyltransferase; D-alanine hydroxymethyltransferase
Comments:
- Also acts on 2-hydroxymethylserine.
Class: Transferases (EC 2.-.-.-) > Transferring one-carbon groups (EC 2.1.-.-) > Hydroxymethyl-, formyl- and related transferases (EC 2.1.2.-)
Rhea reactions: (6R)-5,10-methylene-5,6,7,8-tetrahydrofolate + D-alanine + H2O = 2-methylserine + (6S)-5,6,7,8-tetrahydrofolate (RHEA:10064)
Cofactors recorded on its proteins: pyridoxal 5'-phosphate (3)
Pathways recorded on its proteins:
- One-carbon metabolism; tetrahydrofolate interconversion (3)

Swiss-Prot proteins (3 in 3 organisms):
- Aminobacter sp: mshmt (B2DEU8)
- Ensifer sp: mshmt (B2DEV1)
- Paracoccus sp: mshmt (B2DEU7)
